EC 1.3.1.51: 2'-hydroxydaidzein reductase

Reaction catalysed:
- 2'-hydroxy-2,3-dihydrodaidzein + NADP(+) = 2'-hydroxydaidzein + NADPH + 2 H(+)
Other names: 2'-hydroxydihydrodaidzein:NADP(+) 2'-oxidoreductase; HDR; NADPH:2'-hydroxydaidzein oxidoreductase
Comments:
- In the reverse reaction, the 2'-hydroxyisoflavone (2'-hydroxydaidzein) is reduced to an isoflavanone.
- Also acts on 2'-hydroxyformononetin and to a small extent on 2'-hydroxygenistein.
- Involved in the biosynthesis of the phytoalexin glyceollin.
- The isoflavones biochanin A, daidzein and genestein as well as the flavonoids apigenin, kaempferol and quercetin do not act as substrates.
Class: Oxidoreductases (EC 1.-.-.-) > Acting on the CH-CH group of donors (EC 1.3.-.-) > With NAD(+) or NADP(+) as acceptor (EC 1.3.1.-)
Rhea reactions: 2'-hydroxy-2,3-dihydrodaidzein + NADP(+) = 2'-hydroxydaidzein + NADPH + 2 H(+) (RHEA:17145)
